Compound: L-Phosphinothricin
KEGG compound C04650
Also called: Phosphinothricin; L-Glufosinate; L-2-Amino-4-(hydroxymethylphosphinyl)butanoate

[Properties]
  Formula: C5H12NO4P
  Exact mass: 181.0504
  Mol weight: 181.13

[Reactions]
  N-Acetylphosphinothricin + H2O <=> L-Phosphinothricin + Acetate (R08874)
  Acetyl-CoA + L-Phosphinothricin <=> CoA + N-Acetylphosphinothricin (R08938, EC 2.3.1.183)
  Bialaphos <=> L-Phosphinothricin (R11481)

[Pathways]
  Phosphonate and phosphinate metabolism (map00440)
  Biosynthesis of secondary metabolites (map01110)

[Cross-references]
  CAS: 35597-44-5
  PubChem: 7238
  ChEBI: 142852 28030
  KNApSAcK: C00000797
  PDB-CCD: PPQ[PDBj]
  J-GLOBAL: J391.973K
